Regulated entity: STXBP1
Type: protein
Organism: Homo sapiens
Identifier: P61764
Protein name: Syntaxin-binding protein 1

Curated causal relations that act on it:
1. APBA1 (Amyloid-beta A4 precursor protein-binding family A member 1) up-regulates the activity of STXBP1 by binding.
  Evidence (PMID 9395480; Rattus norvegicus): Munc18-1 is a neuronal protein that interacts with syntaxin 1 and is required for synaptic vesicle exocytosis. We have now identified two Munc18-1-interacting proteins called Mint1 and Mint2 that may mediate the function of Munc18-1.
2. APBA2 (Amyloid-beta A4 precursor protein-binding family A member 2) up-regulates the activity of STXBP1 by binding.
  Evidence (PMID 9395480; Rattus norvegicus, brain): Munc18-1 is a neuronal protein that interacts with syntaxin 1 and is required for synaptic vesicle exocytosis. We have now identified two Munc18-1-interacting proteins called Mint1 and Mint2 that may mediate the function of Munc18-1.
3. APBA3 (Amyloid-beta A4 precursor protein-binding family A member 3) up-regulates the activity of STXBP1 by binding.
  Evidence (PMID 9395480; Rattus norvegicus): Munc18-1 is a neuronal protein that interacts with syntaxin 1 and is required for synaptic vesicle exocytosis. We have now identified two Munc18-1-interacting proteins called Mint1 and Mint2 that may mediate the function of Munc18-1.
4. PRKCB (Protein kinase C beta type) down-regulates the activity of STXBP1 by phosphorylation at Ser313 (SLKDFSSsKRMNTGE).
  Evidence (PMID 12519779; Bos taurus, chromaffin cell): Munc18a is essential for neurotransmitter release by exocytosis and can be phosphorylated by PKC in vitro on Ser-306 and Ser-313. We demonstrate that it is phosphorylated on Ser-313 in response to phorbol ester treatment in adrenal chromaffin cells. Mutation of both phosphorylation sites to glutamate reduces its affinity for syntaxin and so acts as a phosphomimetic mutation.
5. PRKCE (Protein kinase C epsilon type) down-regulates the quantity of STXBP1 by phosphorylation.
  Evidence (PMID 29946239; Homo sapiens): These results show that nPKCε induces Munc18-1 phosphorylation during synaptic activity and reinforce the idea that nPKCε downregulates Munc18-1 levels, induced by the nerve stimulation. These results show that nPKCepsilon induces Munc18-1 phosphorylation during synaptic activity and reinforce the idea that nPKCepsilon downregulates Munc18-1 levels, induced by the nerve stimulation.
6. PRKCG (Protein kinase C gamma type) down-regulates the activity of STXBP1 by phosphorylation at Ser313 (SLKDFSSsKRMNTGE).
  Evidence (PMID 12519779; Bos taurus, chromaffin cell): Munc18a is essential for neurotransmitter release by exocytosis and can be phosphorylated by PKC in vitro on Ser-306 and Ser-313. We demonstrate that it is phosphorylated on Ser-313 in response to phorbol ester treatment in adrenal chromaffin cells. Mutation of both phosphorylation sites to glutamate reduces its affinity for syntaxin and so acts as a phosphomimetic mutation.
7. PRKCA (Protein kinase C alpha type) acts, with unknown effect, on STXBP1 by phosphorylation at Ser306 (VSQEVTRsLKDFSSS).
  Evidence (PMID 12519779; in vitro): Munc18a is essential for neurotransmitter release by exocytosis and can be phosphorylated by PKC in vitro on Ser-306 and Ser-313. We demonstrate that it is phosphorylated on Ser-313 in response to phorbol ester treatment in adrenal chromaffin cells. Mutation of both phosphorylation sites to glutamate reduces its affinity for syntaxin and so acts as a phosphomimetic mutation.
8. PRKCB (Protein kinase C beta type) acts, with unknown effect, on STXBP1 by phosphorylation at Ser306 (VSQEVTRsLKDFSSS).
  Evidence (PMID 12519779; in vitro): Munc18a is essential for neurotransmitter release by exocytosis and can be phosphorylated by PKC in vitro on Ser-306 and Ser-313. We demonstrate that it is phosphorylated on Ser-313 in response to phorbol ester treatment in adrenal chromaffin cells. Mutation of both phosphorylation sites to glutamate reduces its affinity for syntaxin and so acts as a phosphomimetic mutation.
9. PRKCG (Protein kinase C gamma type) acts, with unknown effect, on STXBP1 by phosphorylation at Ser306 (VSQEVTRsLKDFSSS).
  Evidence (PMID 12519779; in vitro): Munc18a is essential for neurotransmitter release by exocytosis and can be phosphorylated by PKC in vitro on Ser-306 and Ser-313. We demonstrate that it is phosphorylated on Ser-313 in response to phorbol ester treatment in adrenal chromaffin cells. Mutation of both phosphorylation sites to glutamate reduces its affinity for syntaxin and so acts as a phosphomimetic mutation.